EC 2.1.1.277: anthranilate O-methyltransferase (BRENDA)
Reaction: S-adenosyl-L-methionine + anthranilate = S-adenosyl-L-homocysteine + O-methyl anthranilate
Class: Transferases > Transferring one-carbon groups > Methyltransferases
Synonyms: AAMT, AAMT1, AAMT2, AAMT3
MetaCyc pathways: volatile benzenoid biosynthesis I (ester formation)

Protein in Zea mays: AAMT2 (B6SU46), AAMT3 (D9J100) [Köllner 2010]; AAMT1 (D9J0Z7) [Luo 2019]
Natural substrates and products in Zea mays: S-adenosyl-L-methionine + anthranilate -> S-adenosyl-L-homocysteine + O-methyl anthranilate [Köllner 2010, Luo 2019]
Substrates and products in Zea mays: S-adenosyl-L-methionine + anthranilate -> S-adenosyl-L-homocysteine + O-methyl anthranilate (no activity with benzoate, isoenzyme AAMT1) [Köllner 2010]; S-adenosyl-L-methionine + anthranilate -> S-adenosyl-L-homocysteine + O-methyl anthranilate (no activity with benzoate, isoenzyme AAMT2) [Köllner 2010]; S-adenosyl-L-methionine + benzoate -> S-adenosyl-L-homocysteine + methyl benzoate (26% of the activity with anthanilate, isoenzyme AAMT3) [Köllner 2010]
Cofactors in Zea mays: S-adenosyl-L-methionine [Luo 2019]
KM in Zea mays: 0.076 mM for S-adenosyl-L-methionine (25°C, pH not specified in the publication, isoenzyme AAMT3) [Köllner 2010]; 0.079 mM for S-adenosyl-L-methionine (25°C, pH not specified in the publication, isoenzyme AAMT1) [Köllner 2010]; 0.094 mM for S-adenosyl-L-methionine (25°C, pH not specified in the publication, isoenzyme AAMT2) [Köllner 2010]; 0.311 mM for anthranilate (25°C, pH not specified in the publication, isoenzyme AAMT2) [Köllner 2010]; 0.641 mM for anthranilate (25°C, pH not specified in the publication, isoenzyme AAMT1) [Köllner 2010]
kcat in Zea mays: 0.37 s-1 for anthranilate (25°C, pH not specified in the publication, isoenzyme AAMT2) [Köllner 2010]; 0.45 s-1 for anthranilate (25°C, pH not specified in the publication, isoenzyme AAMT1) [Köllner 2010]
kcat/KM in Zea mays: 0.7 mM-1 s-1 for anthranilate (25°C, pH not specified in the publication, isoenzyme AAMT1) [Köllner 2010]; 1.2 mM-1 s-1 for anthranilate (25°C, pH not specified in the publication, isoenzyme AAMT2) [Köllner 2010]
Function in Zea mays: physiological function (isoenzyme AAMT1 is responsible for most of the S-adenosyl-L-methionine-dependent methyltransferase activity and methyl anthranilate formation observed in maize after herbivore damage) [Köllner 2010]
Variants in Zea mays: metabolic engineering of Escherichia coli and Corynebacterium glutamicum strains by expression of plant enzyme anthranilic acid methyltransferase1 (AAMT1). Optimizing the key enzyme anthranilic acid (ANT) methyltransferase1 (AAMT1) expression, increasing the direct precursor ANT supply, and enhancing the intracellular availability and salvage of the cofactor S-adenosyl-L-methionine required by AAMT1, results in improved methyl anthranilate (MANT) production in both engineered microorganisms. In situ two-phase extractive fermentation using tributyrin as an extractant is developed to overcome MANT toxicity. Fed-batch cultures of the final engineered Escherichia coli and Corynebacterium glutamicum strains in two-phase cultivation mode lead to the production of 4.47 and 5.74 g/l MANT, respectively, in minimal media containing glucose. Metabolic network related to MANT biosynthesis from glucose in Escherichia coli and Corynebacterium glutamicum, as well as metabolic engineering strategies, methods, overview [Luo 2019]
Cloning in Zea mays: cloned and expressed with an N-terminal His tag in Escherichia coli [Köllner 2010]; gene aamt1, recombinant expresion in Escherichia coli strain W3110 trpD9923 and Corynebacterium glutamicum strain ATCC 13032 [Luo 2019]
Names used in Zea mays: AAMT [Köllner 2010]; AAMT1 [Köllner 2010, Luo 2019]; AAMT2 [Köllner 2010]; AAMT3 [Köllner 2010]; ANT methyltransferase1 [Luo 2019]; anthranilic acid methyltransferase1 [Luo 2019]

References:
[Köllner 2010] Köllner, T.G.; Lenk, C.; Zhao, N.; Seidl-Adams, I.; Gershenzon, J.; Chen, F.; Degenhardt, J. Herbivore-induced SABATH methyltransferases of maize that methylate anthranilic acid using s-adenosyl-L-methionine (2010), Plant Physiol., 153, 1795-1807.
[Luo 2019] Luo, Z.W.; Cho, J.S.; Lee, S.Y. Microbial production of methyl anthranilate, a grape flavor compound (2019), Proc. Natl. Acad. Sci. USA, 116, 10749-10756 .